Transcription factor: REG3A (regenerating family member 3 alpha)
Species: Homo sapiens
Database: OmniPath curated transcription factor targets

Targets, with the resources that list them (1):
- INO80B (INO80 complex subunit B): KEGG
